MNXR101069: Lidocaine exchange

Reaction: lidocaine [side 1] = lidocaine [side 2]
Mass and charge balanced. Transport between compartments.
Compounds:
- lidocaine (MNXM91637; chebi:6456), C14H22N2O, charge 0, SMILES CCN(CC)CC(=O)NC1=C(C)C=CC=C1C

The same reaction in each source database:
- BiGG EX_lido_e (Lidocaine exchange): Lidocaine [model boundary] = Lidocaine [extracellular]
- BiGG LIDOt (Lidocaine transport (extracellular)): Lidocaine [cytosol] = Lidocaine [extracellular]
- ModelSEED rxn34425 (lidocaine transport (extracellular); R_LIDOt; lidocaine transport): Lidocaine [outside] = Lidocaine [inside]
